Infectious disease-associated encephalopathies
Infectious disease-associated encephalopathies. Maria C. Barbosa-Silva, et al. Crit Care. 2021;25:236. PMC8259088, F3

Mechanisms implicated in neurological complications after infection. In COVID-19, SARS-CoV-2 can access the brain by a trans-synaptic route and also through endothelial and lymphocyte invasion, resulting in neuroinflammation. Lower thrombin, higher D-dimer, fibrin/fibrinogen degradation products, and fibrinogen levels are frequent in COVID-19, and activation of the coagulation cascade may contribute to the development of stroke and cerebrovascular accidents. Brain-lung crosstalk is an axis involved in brain hypoxia due to systemic oxygenation reduction and, subsequently, secondary brain oxygenation damage. In sepsis-associated encephalopathy, the cytokine storm leads to endothelial activation and increased eNOS activity, which results in nitric oxide (NO) production, leading to hypotension and ischemic lesions. Cytokines trigger glial reactivity, reactive oxygen species (ROS) production, mitochondrial dysfunction, and neurotransmitter imbalances, with consequent glutamate excitotoxicity. In malaria infection, there is an exacerbated inflammatory response to the parasite and activation of multiple cell death pathways leading to microcirculatory damage. Endothelial dysfunction, platelet activation, cytoadherence, and a downregulation of normal endogenous anticoagulant pathways are hallmarks. Dysregulation of the coagulation pathway leads to microvascular lesions; thrombin may be implicated. In the process of hemoglobin digestion, the malaria parasite releases heme and aggregates it into hemozoin, a highly toxic and proinflammatory signaling molecule. Hemozoin and free heme released into the bloodstream lead to exacerbated inflammation, tissue damage, apoptosis of microvascular brain endothelial cells through activation of STAT3, and loss of BBB integrity through binding to the metalloproteinase MMP3. The proinflammatory milieu leads to microglial M1 phenotype activation, release of proinflammatory cytokines, astrogliosis, axonal injury, and increase in synapsin I. In influenza infection, there is a peripheral inflammatory response and release of several proinflammatory mediators, including interferons (IFs), interleukins (ILs), tumor necrosis factor (TNF), and chemokines. Both neurotropic and non-neurotropic strains of influenza are able to induce neuroinflammation, with microglial activation, decrease in neurotrophin levels, and increase in IFN-α and other proinflammatory cytokines
